(3S)-hydroxytetracosanoyl-CoA = (2E)-tetracosenoyl-CoA + H2O
Rhea reaction RHEA:78559

Left side:
- (3S)-hydroxytetracosanoyl-CoA [(3S)-3-hydroxytetracosanoyl-CoA(4−)]: CHEBI:87563; formula C45H78N7O18P3S, charge -4; SMILES CCCCCCCCCCCCCCCCCCCCC[C@H](O)CC(=O)SCCNC(=O)CCNC(=O)[C@H](O)C(C)(C)COP(=O)([O-])OP(=O)([O-])OC[C@H]1O[C@@H](n2cnc3c(N)ncnc32)[C@H](O)[C@@H]1OP(=O)([O-])[O-]
Right side:
- (2E)-tetracosenoyl-CoA [trans-2-tetracosenoyl-CoA(4−)]: CHEBI:74693; formula C45H76N7O17P3S, charge -4; SMILES CCCCCCCCCCCCCCCCCCCCC/C=C/C(=O)SCCNC(=O)CCNC(=O)[C@H](O)C(C)(C)COP(=O)([O-])OP(=O)([O-])OC[C@H]1O[C@@H](n2cnc3c(N)ncnc32)[C@H](O)[C@@H]1OP(=O)([O-])[O-]
- H2O [water]: CHEBI:15377; formula H2O, charge 0; SMILES O
Reaction SMILES (left to right): CCCCCCCCCCCCCCCCCCCCC[C@H](O)CC(=O)SCCNC(=O)CCNC(=O)[C@H](O)C(C)(C)COP(=O)([O-])OP(=O)([O-])OC[C@H]1O[C@@H](N2C=NC3=C2N=CN=C3N)[C@H](O)[C@@H]1OP(=O)([O-])[O-]>>CCCCCCCCCCCCCCCCCCCCC/C=C/C(=O)SCCNC(=O)CCNC(=O)[C@H](O)C(C)(C)COP(=O)([O-])OP(=O)([O-])OC[C@H]1O[C@@H](N2C=NC3=C2N=CN=C3N)[C@H](O)[C@@H]1OP(=O)([O-])[O-].[H]O[H]
Status: approved, chemically balanced.
Gene Ontology function: GO:0018812 3-hydroxyacyl-CoA dehydratase activity
Specific form of: a very-long-chain (3S)-hydroxyacyl-CoA = a very-long-chain (2E)-enoyl-CoA + H2O (RHEA:78911)
